CSNK1G1 (Homo sapiens): relations recorded in Comparative Toxicogenomics Database

CSNK1G1 is affected by (-)-demecolcine [PMID 23649840]; 2-methylcholine [PMID 21179406]; Delta(9)-tetrahydrocannabinol [PMID 18454173]; Resveratrol [PMID 19167446]; Vincristine [PMID 23649840]; Zinc deficiency [PMID 18593933]; aflatoxin B1 [PMID 27153756]; atrazine [PMID 22378314]; benzo[a]pyrene [PMID 27901495, 32234424]; benzo[a]pyrene diol epoxide I [PMID 19150397]; cisplatin [PMID 27392435]; copper(II) chloride [PMID 34921933]; coumestrol [PMID 19167446]; cyclosporin A [PMID 20106945]; ethyl methanesulfonate [PMID 23649840]; formaldehyde [PMID 20655997, 23649840]; leflunomide [PMID 28988120]; methyl methanesulfonate [PMID 23649840]; ozone [PMID 35430440]; paracetamol [PMID 21420995]; rifampicin [PMID 24552687]; sodium arsenite [PMID 28595984]; sunitinib [PMID 31533062]; testosterone [PMID 33359661]; torcetrapib [PMID 23228038].
CSNK1G1 is affected by tunicamycin [PMID 22378314]; urethane [PMID 28818685].